EC 1.14.13.252: putrescine N-hydroxylase

Reaction catalysed:
- putrescine + NADPH + O2 = N-hydroxyputrescine + NADP(+) + H2O
Comments:
- Contains FAD.
- The enzyme, characterized from multiple bacterial species, participates in the biosynthesis of assorted siderophores.
Class: Oxidoreductases (EC 1.-.-.-) > Acting on paired donors, with incorporation or reduction of molecular oxygen. The oxygen incorporated need not be derived from O2 (EC 1.14.-.-) > With NADH or NADPH as one donor, and incorporation of one atom of oxygen (EC 1.14.13.-)
Rhea reactions: putrescine + NADPH + O2 = N-hydroxyputrescine + NADP(+) + H2O (RHEA:78815)
Cofactors recorded on its proteins: FAD (2)
Pathways recorded on its proteins:
- Siderophore biosynthesis (2)

Swiss-Prot proteins (2 in 2 organisms):
- Acinetobacter baumannii (strain ATCC 17978 / DSM 105126 / CIP 53.77 / LMG 1025 / NCDC KC755 / 5377): fbsI (P0DXB2)
- Shewanella oneidensis (strain ATCC 700550 / JCM 31522 / CIP 106686 / LMG 19005 / NCIMB 14063 / MR-1): pubA (Q8ECU3)
